Possible Homo sapiens genes, matched automatically to the figure's text: CD86, CSF1, OSR1

Paper: PMC11077654
Pathway figure: Cerebrospinal Fluid Dysregulation via a SPAK and OSR1 Targeted Framework Nucleic Acid in Hydrocephalus
